L-isoleucine biosynthesis in Shigella flexneri serotype 5b (strain 8401)

Class: Amino-acid biosynthesis

Sub-pathway: L-isoleucine from 2-oxobutanoate
Step 3 of 4: Dihydroxy-acid dehydratase, gene ilvD (SFV_3731), UniProt Q0SYW3, EC 4.2.1.9
  (2R)-2,3-dihydroxy-3-methylbutanoate => 3-methyl-2-oxobutanoate + H2O [RHEA:24809]
  (2R,3R)-2,3-dihydroxy-3-methylpentanoate => (S)-3-methyl-2-oxopentanoate + H2O [RHEA:27694]
  Cofactors: [2Fe-2S] cluster, Mg(2+)
  Evidence for the pathway: by sequence model
